PYGB (Homo sapiens): relations recorded in Comparative Toxicogenomics Database
Pathway Commons computed the links between genes from records about chemicals. Many just mean that two genes share a chemical or a treatment in the cited papers.

PYGB has its expression controlled by ESR2 [PMID 20884965]; FGF2 [PMID 37664457]; PPARA [PMID 19710929].
PYGB has its state changed by OGA.
PYGB is affected by 2,4-dibromophenyl 2,4,6-tribromophenyl ether [PMID 31675489]; 2-methylcholine [PMID 21179406]; 4,4'-sulfonyldiphenol [PMID 34186270]; Aflatoxin B2 alpha [PMID 30157460]; BKM120 [PMID 36139627]; Bisphenol B [PMID 34186270]; CGP 52608 [PMID 28238834]; N(alpha)-methyl-L-tryptophan [PMID 31054353]; Selenium [PMID 19244175]; Vitamin E [PMID 19244175]; alvocidib; baicalein [PMID 37277066]; benzo[a]pyrene [PMID 27901495, 30157460, 32717239]; benzo[e]pyrene [PMID 30157460]; bisphenol A [PMID 21786754, 30903817, 34186270, 35999755, 37567409]; copper(II) sulfate [PMID 19549813]; cyclosporin A [PMID 20106945, 25562108, 27989131]; diazinon [PMID 22964155]; doxorubicin [PMID 29803840]; enzyme inhibitor [PMID 23301498]; formaldehyde [PMID 27664576]; genistein [PMID 20884965]; hydroquinone [PMID 31256213]; ivermectin [PMID 32959892]; methapyrilene [PMID 30157460].
PYGB is affected by nickel atom [PMID 25583101]; nickel sulfate [PMID 22714537]; perfluorononanoic acid [PMID 32588087]; perfluorooctanoic acid [PMID 26879310]; pirinixic acid [PMID 19710929]; quercetin [PMID 21632981]; silicon dioxide [PMID 25351596]; sodium arsenite [PMID 22714537, 28595984, 29361514, 33939924]; sotorasib [PMID 36139627]; temozolomide [PMID 31758290]; trametinib [PMID 36139627]; urethane [PMID 28818685]; valproic acid [PMID 29154799].
PYGB is in a complex with CAPRIN1; RORA.